# Protein RhsB (rhsB, b3482, UniProt P16917)

Organism: Escherichia coli K-12 MG1655
General function: self proteolysis
Specific function: Rhs elements have a nonessential function. They may play an important role in the natural ecology of the cell.

## Gene Ontology
Function: self proteolysis